Participants:
- 20beta-dihydrocorticosterone [20β-dihydrocorticosterone]: CHEBI:189050; formula C21H32O4, charge 0; SMILES C[C@]12C[C@H](O)[C@H]3[C@@H](CCC4=CC(=O)CC[C@@]43C)[C@@H]1CC[C@@H]2[C@H](O)CO
- NAD(+) [NAD(1−)]: CHEBI:57540; formula C21H26N7O14P2, charge -1; SMILES NC(=O)c1ccc[n+]([C@@H]2O[C@H](COP(=O)([O-])OP(=O)([O-])OC[C@H]3O[C@@H](n4cnc5c(N)ncnc54)[C@H](O)[C@@H]3O)[C@@H](O)[C@H]2O)c1
- corticosterone: CHEBI:16827; formula C21H30O4, charge 0; SMILES C[C@]12C[C@H](O)[C@H]3[C@@H](CCC4=CC(=O)CC[C@@]43C)[C@@H]1CC[C@@H]2C(=O)CO
- NADH [NADH(2−)]: CHEBI:57945; formula C21H27N7O14P2, charge -2; SMILES NC(=O)C1=CN([C@@H]2O[C@H](COP(=O)([O-])OP(=O)([O-])OC[C@H]3O[C@@H](n4cnc5c(N)ncnc54)[C@H](O)[C@@H]3O)[C@@H](O)[C@H]2O)C=CC1
- H(+) [hydron]: CHEBI:15378; formula H, charge 1; SMILES [H+]
Reaction SMILES (left to right): [H][C@@]12CC[C@]([H])([C@H](O)CO)[C@@]1(C)C[C@H](O)[C@@]1([H])[C@@]2([H])CCC2=CC(=O)CC[C@@]21C.NC(=O)C1=CC=C[N+]([C@@H]2O[C@H](COP(=O)([O-])OP(=O)([O-])OC[C@H]3O[C@@H](N4C=NC5=C4N=CN=C5N)[C@H](O)[C@@H]3O)[C@@H](O)[C@H]2O)=C1>>[H][C@@]12CC[C@]([H])(C(=O)CO)[C@@]1(C)C[C@H](O)[C@@]1([H])[C@@]2([H])CCC2=CC(=O)CC[C@@]21C.NC(=O)C1=CN([C@@H]2O[C@H](COP(=O)([O-])OP(=O)([O-])OC[C@H]3O[C@@H](N4C=NC5=C4N=CN=C5N)[C@H](O)[C@@H]3O)[C@@H](O)[C@H]2O)C=CC1.[H+]
Status: approved, chemically balanced.

Enzymes curated in Swiss-Prot (2 proteins, 2 organisms):
- Agathobaculum desmolans (strain ATCC 43058 / JCM 6566 / CCUG 27818) (Eubacterium desmolans): desE, 20beta-hydroxysteroid dehydrogenase (P0DY77; experimental; PMID:28314858)
- Bifidobacterium adolescentis (strain L2-32): desE, 20beta-hydroxysteroid dehydrogenase (A7A7R9; experimental; PMID:31209107)

Literature: PMID:28314858

These participants make up RHEA:86119: 20beta-dihydrocorticosterone + NAD(+) = corticosterone + NADH + H(+)
Gene Ontology function: GO:0004022 alcohol dehydrogenase (NAD+) activity
Cross-references: MetaCyc RXN-25422
Specific form of: a secondary alcohol + NAD(+) = a ketone + NADH + H(+) (RHEA:10740)
